Protein: Psmc1 (protease (prosome, macropain) 26S subunit, ATPase 1)
Species: Mus musculus
Database: PhosphoSitePlus regulatory sites
Protein type: Protease; Proteasome complex
UniProt: P62192

Modified sites with a known effect (1):
- Y439 phosphorylation: EGTPEGLyL______ | function: protein stabilization | process: carcinogenesis, induced; apoptosis, inhibited | protein binding: CP (disrupted) | PMID 33603165
